e_coli_core: genome-scale metabolic model of Escherichia coli str. K-12 substr. MG1655
A model in the BiGG Models knowledgebase.

The model has 95 reactions, 72 metabolites and 136 genes. Metabolites by compartment: cytosol 52, extracellular space 20.

Subsystems (reactions, genes):
- Extracellular exchange: 20, 0
- Transport, Extracellular: 19, 19
- Glycolysis/Gluconeogenesis: 12, 21
- Pentose Phosphate Pathway: 8, 11
- Citric Acid Cycle: 8, 13
- Oxidative Phosphorylation: 8, 38
- Pyruvate Metabolism: 6, 17
- Anaplerotic reactions: 6, 7
- Glutamate Metabolism: 4, 8
- Inorganic Ion Transport and Metabolism: 2, 3
- Biomass and maintenance functions: 2, 0

Biomass reaction Biomass Objective Function with GAM: 0.2557 L-Glutamine + 4.9414 L-Glutamate + 59.81 H2O + 3.547 Nicotinamide adenine dinucleotide + 13.0279 Nicotinamide adenine dinucleotide phosphate - reduced + 1.496 3-Phospho-D-glycerate + 1.7867 Oxaloacetate + 0.5191 Phosphoenolpyruvate + 2.8328 Pyruvate + 0.8977 Alpha-D-Ribose 5-phosphate + 3.7478 Acetyl-CoA + 59.81 ATP + 0.361 D-Erythrose 4-phosphate + 0.0709 D-Fructose 6-phosphate + 0.129 Glyceraldehyde 3-phosphate + 0.205 D-Glucose 6-phosphate => 59.81 H+ + 3.547 Nicotinamide adenine dinucleotide - reduced + 13.0279 Nicotinamide adenine dinucleotide phosphate + 59.81 Phosphate + 59.81 ADP + 4.1182 2-Oxoglutarate + 3.7478 Coenzyme A